D3YVY2
Organism: Mus musculus

Ligands in cell-cell communication lists:
Dcn (Decorin): listed by OmniPath ligrecextra; PMID 19433454, 10942781
Hgf (Hepatocyte growth factor): listed by OmniPath ligrecextra; stimulation; PMID 24362531, 14685170, 1846706, 28475121, 16537482, 15161915, 17145710, 1655405, 19433454, 28534512, 8380735, 17981115, 22897854, 15167892, 20624990, 23882082, 17667909, 18495663, 16397249, 22001117, 17804794, 20178463, 27147579, 15218027, 34064863, 24859116, 23331499, 37450419, 34210960
Q3UPZ0: listed by OmniPath ligrecextra; stimulation; PMID 15218527
Sema4d (Semaphorin-4D): listed by OmniPath ligrecextra; stimulation; PMID 12198496